VDAC1: innate immunity interactions
Curated in InnateDB. Organism: Homo sapiens.

CDK2 physically associates with VDAC1 (physical association). coimmunoprecipitation, embryonic stem cell line, PMID 21319273
VDAC1 and VDAC2 physically associate with NOS3 (physical association). anti bait coimmunoprecipitation, epithelial cell, pulmonary artery, PMID 22842492